One subsystem of iAPECO1_1312, a genome-scale metabolic model of Escherichia coli APEC O1: 1 reaction and 5 genes.

reaction | equation | compartment | EC | gene rule | PMID
Salmochelin S4 Fe III transport via ton system extracellular | H+ [periplasm] + Salmochelin-S4-Fe-III [extracellular space] → H+ [cytosol] + Salmochelin-S4-Fe-III [periplasm] | several | - | (APECO1_RS02835 or APECO1_RS12055) and (APECO1_RS06630 and APECO1_RS17450 and APECO1_RS17455) | -

Subsystem: Transport Outer Membrane